# eIK2

Organism: Plasmodium berghei
Source: iPTMnet
Note: the organism is that of the substrates

Substrates (phosphorylation sites) (1):
- eIF2alpha: S59 (UniProt); PMID 20584882
